Caption: Proposed mechanism for the SW-163 biosynthesis. (a) Proposed pathway for the biosynthesis of HQA 8. (b) Proposed mechanism for the formation of (+)-(1S, 2S)-norcoronamic acid [9 (+)-NCA]. (c) Proposed pathway for the biosynthesis of the octadepsipeptide core. (d) Proposed mechanism for the formation of a thioacetal bridge. (e) Proposed mechanism for the formation of a series of alkyl substituents differing by one carbon unit. NRPS domain name abbreviations are: A, adenylation; C, condensation; E, epimerization; M, N-methyltransferase ; M*, inactive methylation; T, thiolation; and TE, thioesterase. Other abbreviations are: Ado-CH3, 5′-deoxyadenosine; AMP adenosine 5′-monophosphate ; HQA, 3-hydroxyquinaldic acid; MeCbl, methylcobalamine; (+)-NCA, (+)-(1S, 2S)-norcoronamic acid; SAM, S-adenosyl-L-methionine; and SAH, S-adenosyl-L-homocysteine.
Paper: Escherichia coli allows efficient modular incorporation of newly isolated quinomycin biosynthetic enzyme into echinomycin biosynthetic pathway for rational design and synthesis of potent antibiotic unnatural natural product. Kenji Watanabe, et al. J Am Chem Soc. ;131(26):9347-9353. PMC2757413, F3
Pathway figure: Proposed mechanism for the SW-163 biosynthesis
